BCL6: innate immunity interactions
Curated in InnateDB. Organism: Homo sapiens.

AES interacts with BCL6 (physical association). two hybrid, PMID 25416956
BCL6 interacts with ABL2 (physical association; ABL2 dna). chromatin immunoprecipitation assay, germinal center B cell, tonsil, PMID 19965633
BCL6 interacts with BCL6B (physical association). two hybrid, PMID 25416956
BCL6 interacts with BLZF1 (physical association). two hybrid, PMID 25416956
BCL6 interacts with BTK (physical association; BTK dna). chromatin immunoprecipitation assay, germinal center B cell, tonsil, PMID 19965633
BCL6 interacts with CFLAR (transcriptional regulation; CFLAR dna). chromatin immunoprecipitation assay, B cell, ascites, PMID 19965633
BCL6 interacts with CUTC (physical association). two hybrid, PMID 25416956
BCL6 interacts with IFNGR1 (transcriptional regulation; IFNGR1 dna). chromatin immunoprecipitation assay, B cell, ascites, PMID 19965633
BCL6 interacts with Il4 (physical association; BCL6 dna, Il4 dna). electrophoretic mobility shift assay, PMID 11374866
BCL6 interacts with KIFC3 (physical association). two hybrid, PMID 25416956
BCL6 interacts with LIMS3 (physical association). two hybrid, PMID 25416956
BCL6 interacts with NFKBIE (transcriptional regulation; NFKBIE dna). chromatin immunoprecipitation assay, B cell, ascites, PMID 19965633
BCL6 interacts with NRAS (physical association; NRAS dna). chromatin immunoprecipitation assay, germinal center B cell, tonsil, PMID 19965633
BCL6 interacts with PEX7 (physical association; PEX7 dna). chromatin immunoprecipitation assay, germinal center B cell, tonsil, PMID 19965633
BCL6 interacts with PPP3R1 (physical association; PPP3R1 dna). chromatin immunoprecipitation assay, B cell, ascites, PMID 19965633
BCL6 interacts with SIAH1 (physical association). two hybrid, PMID 25416956
BCL6 interacts with SMARCAL1 (physical association; SMARCAL1 dna). chromatin immunoprecipitation assay, germinal center B cell, tonsil, PMID 19965633
BCL6 interacts with STAT1 (transcriptional regulation). chromatin immunoprecipitation assay, B cell, ascites, PMID 19965633
BCL6 interacts with TLR9 (physical association; TLR9 dna). chromatin immunoprecipitation assay, B cell, ascites, PMID 19965633
BCL6 interacts with TNFRSF1B (transcriptional regulation; TNFRSF1B dna). chromatin immunoprecipitation assay, B cell, ascites, PMID 19965633
BCL6 interacts with TRAF1 (physical association). two hybrid, PMID 25416956
BCL6 interacts with TTF1 (physical association; TTF1 dna). chromatin immunoprecipitation assay, germinal center B cell, tonsil, PMID 19965633
BCL6 interacts with ZBTB7B (physical association). two hybrid, PMID 25416956
BCL6 physically associates with BCL6 (physical association; BCL6 as self, BCL6 as self). chromatin immunoprecipitation assay, germinal center B cell, tonsil, PMID 19965633
CABIN1 interacts with BCL6 (physical association). chromatin immunoprecipitation assay, B cell, ascites, PMID 23974956
CCL11 interacts with BCL6 (physical association; CCL11 dna). chromatin immunoprecipitation assay, epithelial cell of lung, lung adenocarcinoma cell line, PMID 21801248
CCL13 interacts with BCL6 (physical association; CCL13 dna). chromatin immunoprecipitation assay, epithelial cell of lung, lung adenocarcinoma cell line, PMID 21801248
CCL2 interacts with BCL6 (physical association; CCL2 dna). chromatin immunoprecipitation assay, epithelial cell of lung, lung adenocarcinoma cell line, PMID 21801248
CCL7 interacts with BCL6 (physical association; CCL7 dna). chromatin immunoprecipitation assay, epithelial cell of lung, lung adenocarcinoma cell line, PMID 21801248
CCL8 interacts with BCL6 (physical association; CCL8 dna). chromatin immunoprecipitation assay, epithelial cell of lung, lung adenocarcinoma cell line, PMID 21801248
ELL2 interacts with BCL6 (physical association; ELL2 dna). chromatin immunoprecipitation assay, germinal center B cell, tonsil, PMID 19965633
FCER2 interacts with BCL6 (physical association; FCER2 dna). electrophoretic mobility supershift assay, lymphocyte, Burkitt lymphoma cell line, PMID 10601358
GATA3 interacts with BCL6 (physical association; BCL6 dna). chromatin immunoprecipitation assay, T-helper 1 cell, peripheral blood, PMID 23232398
IFNAR2 interacts with BCL6 (physical association; IFNAR2 dna). chromatin immunoprecipitation assay, B cell, ascites, PMID 19965633
IL3RA interacts with BCL6 (physical association; IL3RA dna). chromatin immunoprecipitation assay, germinal center B cell, tonsil, PMID 19965633
IL7R interacts with BCL6 (physical association; IL7R dna). chromatin immunoprecipitation assay, B cell, ascites, PMID 19965633
IRF4 interacts with BCL6 (physical association). pull down, lymphocyte, Burkitt lymphoma cell line, PMID 10601358; anti bait coimmunoprecipitation, lymphocyte, Burkitt lymphoma cell line, PMID 10601358; pull down, lymphocyte, Burkitt lymphoma cell line, PMID 11342629; affinity chromatography technology, PMID 10601358
IRF4 interacts with BCL6 (transcriptional regulation). chromatin immunoprecipitation assays, B cell, plasmacytoma cell line, PMID 17785208
IRF7 interacts with BCL6 (transcriptional regulation). chromatin immunoprecipitation assay, B cell, ascites, PMID 19965633
IRF8 interacts with BCL6 (physical association; IRF8 dna). chromatin immunoprecipitation assays, B cell, tonsil, PMID 16380510
MEF2B interacts with BCL6 (physical association). chromatin immunoprecipitation assay, germinal center B cell, tonsil, PMID 23974956
MTA2 interacts with BCL6 (physical association; MTA2 dna). chromatin immunoprecipitation assay, germinal center B cell, tonsil, PMID 19965633
MYD88 interacts with BCL6 (transcriptional regulation). chromatin immunoprecipitation assay, B cell, ascites, PMID 19965633
OR8H1 interacts with BCL6 (physical association; OR8H1 dna). chromatin immunoprecipitation assay, germinal center B cell, tonsil, PMID 19965633
PBX1 interacts with BCL6 (physical association; BCL6 dna). chromatin immunoprecipitation assay, epithelial cell, ovary adenocarcinoma cell line, PMID 27590741
PGM2L1 interacts with BCL6 (physical association; PGM2L1 dna). chromatin immunoprecipitation assay, germinal center B cell, tonsil, PMID 19965633
PTPN6 interacts with BCL6 (transcriptional regulation; PTPN6 dna). chromatin immunoprecipitation assay, B cell, ascites, PMID 19965633
RAB30 interacts with BCL6 (physical association; RAB30 dna). chromatin immunoprecipitation assay, germinal center B cell, tonsil, PMID 19965633
STAMBP interacts with BCL6 (physical association; STAMBP dna). chromatin immunoprecipitation assay, germinal center B cell, tonsil, PMID 19965633
STAT5A interacts with BCL6 (transcriptional regulation; STAT5A dna). chromatin immunoprecipitation assay, B cell, ascites, PMID 19965633
TBX21 interacts with BCL6 (physical association; BCL6 dna). chromatin immunoprecipitation assay, T-helper 1 cell, peripheral blood, PMID 23232398
TLR1 interacts with BCL6 (transcriptional regulation; TLR1 dna). chromatin immunoprecipitation assay, B cell, ascites, PMID 19965633
TLR7 interacts with BCL6 (transcriptional regulation; TLR7 dna). chromatin immunoprecipitation assay, B cell, ascites, PMID 19965633
TNFRSF10B interacts with BCL6 (physical association; TNFRSF10B dna). chromatin immunoprecipitation assay, B cell, ascites, PMID 19965633